MNXR161895: Phospholipid: diacylglycerol acyltransferase (16:0/20:5(5Z,8Z,11Z,14Z,17Z)/20:4(5Z,8Z,11Z,14Z))

Reaction: 1,2-Diacyl-sn-glycerol(16:0/20:5(5Z,8Z,11Z,14Z,17Z)) (MNXM1091517) + Phosphatidylethanolamine(18:2(9Z,12Z)/20:4(5Z,8Z,11Z,14Z)) (MNXM1093895) = 1-18:2(9Z,12Z)-2-lysophosphatidylethanolamine (MNXM1091656) + Triacylglycerol (16:0/20:5(5Z,8Z,11Z,14Z,17Z)/20:4(5Z,8Z,11Z,14Z)) (MNXM1094183)
Not balanced or not checked.
Compounds:
- 1,2-Diacyl-sn-glycerol(16:0/20:5(5Z,8Z,11Z,14Z,17Z)) (MNXM1091517; biggM:12dgr160205n3)
- Phosphatidylethanolamine(18:2(9Z,12Z)/20:4(5Z,8Z,11Z,14Z)) (MNXM1093895; biggM:pe182n6204n6)
- 1-18:2(9Z,12Z)-2-lysophosphatidylethanolamine (MNXM1091656; biggM:1agpe182)
- Triacylglycerol (16:0/20:5(5Z,8Z,11Z,14Z,17Z)/20:4(5Z,8Z,11Z,14Z)) (MNXM1094183; biggM:tag160205n3204n6)

The same reaction in each source database:
- BiGG PLDAGAT_PALM_EPA_ARA_PE_13_c (Phospholipid: diacylglycerol acyltransferase (16:0/20:5(5Z,8Z,11Z,14Z,17Z)/20:4(5Z,8Z,11Z,14Z))): 1-18:2(9Z,12Z)-2-lysophosphatidylethanolamine + Triacylglycerol (16:0/20:5(5Z,8Z,11Z,14Z,17Z)/20:4(5Z,8Z,11Z,14Z)) = 1,2-Diacyl-sn-glycerol(16:0/20:5(5Z,8Z,11Z,14Z,17Z)) + Phosphatidylethanolamine(18:2(9Z,12Z)/20:4(5Z,8Z,11Z,14Z))
